EC 4.2.3.115: alpha-terpinene synthase (BRENDA)
Reaction: geranyl diphosphate = alpha-terpinene + diphosphate
Class: Lyases > Carbon-oxygen lyases > Acting on phosphates

Protein:
- Dysphania ambrosioides [LaFever 1993]
- dwarf ylang ylang, grown in Singapore; Cananga odorata var. fruticosa [Jin 2015]

Reaction and mechanism:
- geranyl diphosphate = alpha-terpinene + diphosphate (the isomerization-cyclization involves a 1,2-hydride shift in the terpinyl cation to the terpin-4-yl-cation); Dysphania ambrosioides [LaFever 1993]

Natural substrates and products:
- geranyl diphosphate -> alpha-terpinene + diphosphate; Cananga odorata var. fruticosa [Jin 2015]

Substrates and products:
- geranyl diphosphate -> alpha-terpinene + diphosphate (product: the isomerization-cyclization involves a 1,2-hydride shift in the terpinyl cation to the terpin-4-yl-cation); Dysphania ambrosioides [LaFever 1993]

Metals and ions:
- Mg2+ (required, enzyme CoTPS1 has the conserved aspartate-rich motif (DDXXD) and NSE/DTE motifs that chelate divalent metal ions, typically Mg2+, in the C-terminal domain); Cananga odorata var. fruticosa [Jin 2015]

Function:
- evolution (the enzyme belongs to the terpene sythase superfamily, subfamily TPS-b. The arginine-tryptophan motif, R(R)X8W, present at the N terminus of most mono-TPS and in some sesqui-TPS and di-TPS, is found in CoTPS1, and CoTPS1 contains a putative N-terminal plastid Tp sequence of 41 amino acids); Cananga odorata var. fruticosa [Jin 2015]
- metabolism (the enzyme is part of the biosynthesis of volatile organic compounds in flowers); Cananga odorata var. fruticosa [Jin 2015]
- physiological function (the enzyme is part of the biosynthesis of volatile organic compounds (VOCs) in flowers. Floral scents are a key factor in plant-insect interactions and are vital for successful pollination. The scented flowers of Cananga odorata var. fruticosa are analysed by GC-MS and a total of 49 VOCs are identified at four different stages of flower development. The bulk of these VOCs are terpenes, mainly sesquiterpenes. Enzyme CoTPS1 synthesizes four products corresponding to beta-thujene, sabinene, beta-pinene, and -alpha from geranyl diphosphate); Cananga odorata var. fruticosa [Jin 2015]

Localisation:
- chloroplast; Cananga odorata var. fruticosa [Jin 2015]
- soluble; Dysphania ambrosioides [LaFever 1993]

Source tissue:
- no alpha-terpinene production in flower bud, undeveloped small flowers, and mature green flowers; Cananga odorata var. fruticosa [Jin 2015]
- flower (mature yellow flower); Cananga odorata var. fruticosa [Jin 2015]
- petal; Cananga odorata var. fruticosa [Jin 2015]

pH optimum:
- 6.4; Dysphania ambrosioides [LaFever 1993]
- 7.4 (assay at); Cananga odorata var. fruticosa [Jin 2015]

Temperature optimum:
- 30 °C (assay at); Cananga odorata var. fruticosa [Jin 2015]

Cloning:
- gene TPS1, sequence comparisons and phylogenetic analysis and tree, quantitative real-time PCR enzyme expression analysis, recombinant expression of His-tagged enzyme in Escherichia coli strain BL21(DE3)pLysS, recombinant expression of YFP-tagged enzyme containing the N-terminal plastid Tp sequence in Nicotiana benthamiana leaf chloroplasts under control of CaMV 35S promoter via transformation method with Agrobacterium tumefaciens strain GV3101; Cananga odorata var. fruticosa [Jin 2015]

Purification:
- recombinant His-tagged enzyme from Escherichia coli strain BL21(DE3)pLysS by nickel affinity chromatography; Cananga odorata var. fruticosa [Jin 2015]

Names used:
- CoTPS1; Cananga odorata var. fruticosa [Jin 2015]
- TPS1; Cananga odorata var. fruticosa [Jin 2015]

References:
[LaFever 1993] LaFever, R.E.; Croteau, R. Hydride shifts in the biosynthesis of the p-menthane monoterpenes alpha-terpinene, gamma-terpinene, and beta-phellandrene (1993), Arch. Biochem. Biophys., 301, 361-366.
[Jin 2015] Jin, J.; Kim, M.J.; Dhandapani, S.; Tjhang, J.G.; Yin, J.L.; Wong, L.; Sarojam, R.; Chua, N.H.; Jang, I.C. The floral transcriptome of ylang ylang (Cananga odorata var. fruticosa) uncovers biosynthetic pathways for volatile organic compounds and a multifunctional and novel sesquiterpene synthase (2015), J. Exp. Bot., 66, 3959-3975 .